role of mef2d in t-cell apoptosis

Organism: Homo sapiens
Source: BioCarta (as imported by the Pathway Interaction Database) mef2dpathway

Outcomes:
- apoptosis: activators (+): Nur77 (NR4A1)
- degradation: activators (+): Calpain2 {active}

Steps (the source gives no order; links and order are inferred where one step's product is used by another):

1.
Equation: LCK -> LCK {active}
Enzyme or catalyst: CD45 (PTPRC)
Followed by: step 3

2. Complex assembly
Equation: MHC class II [extracellular region] + CD4 + TCR-CD3 -> TCR-CD3/MHC II/CD4
Where:
  MHC class II = complex of MHC class II beta (HLA-DRB1), MHC class II alpha (HLA-DRA)
  TCR-CD3 = complex of 2 CD3Z antigen zeta polypeptide (CD247), TCR-beta (TRB), TCR-alpha (TRA), CD3G antigen gamma polypeptide, CD3D antigen delta polypeptide, 2 CD3E antigen epsilon polypeptide
  TCR-CD3/MHC II/CD4 = complex of MHC class II alpha (HLA-DRA), CD3D antigen delta polypeptide, 2 CD3Z antigen zeta polypeptide (CD247), CD3G antigen gamma polypeptide, 2 CD3E antigen epsilon polypeptide, MHC class II beta (HLA-DRB1), TCR-beta (TRB), TCR-alpha (TRA), CD4
Followed by: step 3

3. Complex assembly
Equation: LCK {active} + TCR-CD3/MHC II/CD4 -> TCR-CD3/MHC II/CD4/LCK
Where:
  TCR-CD3/MHC II/CD4/LCK = complex of MHC class II alpha (HLA-DRA), CD3D antigen delta polypeptide, 2 CD3Z antigen zeta polypeptide (CD247), CD3G antigen gamma polypeptide, 2 CD3E antigen epsilon polypeptide, MHC class II beta (HLA-DRB1), LCK {active}, TCR-beta (TRB), TCR-alpha (TRA), CD4
Followed by: step 4

4. Complex assembly
Equation: ZAP70 + TCR-CD3/MHC II/CD4/LCK -> TCR-CD3/MHC II/CD4/LCK/ZAP70
Where:
  TCR-CD3/MHC II/CD4/LCK/ZAP70 = complex of MHC class II alpha (HLA-DRA), CD3D antigen delta polypeptide, 2 CD3Z antigen zeta polypeptide (CD247), CD3G antigen gamma polypeptide, 2 CD3E antigen epsilon polypeptide, MHC class II beta (HLA-DRB1), LCK {active}, TCR-beta (TRB), ZAP70 {active}, TCR-alpha (TRA), CD4
Followed by: step 5

5.
Equation: LAT -> LAT {active}
Enzyme or catalyst: TCR-CD3/MHC II/CD4/LCK/ZAP70
Followed by: step 6

6.
Equation: PLC-gamma (PLCG1) -> PLC-gamma (PLCG1) {active}
Enzyme or catalyst: LAT {active}
Followed by: step 7

7.
Equation: PIP2 -> IP3 + DAG
Enzyme or catalyst: PLC-gamma (PLCG1) {active}
Followed by: step 16, step 8

8. Transport
Equation: calcium -> calcium [cytoplasm]
Enzyme or catalyst: IP3
Followed by: step 16, step 18, step 9

9. Complex assembly
Equation: CaM + calcium [cytoplasm] -> CaM/Ca ++
Where:
  CaM = any of Similar to CaM1, Similar to CaM2, CaM1, CaM2 (CAMK2B), CaM3, Similar to CaM3
  CaM/Ca ++ = complex of CaM, calcium
Followed by: step 10

10.
Equation: CaM/Ca ++ -> CaM/Ca ++ [nucleus]
Followed by: step 14, step 11, step 12

11. Complex assembly
Equation: Calcineurin/Cabin1 -> Calcineurin + CABIN1
Compartment: nucleus
Enzyme or catalyst: CaM/Ca ++
Where:
  Calcineurin/Cabin1 = complex of Calcineurin A alpha (PPP3CA), Calcineurin A gamma (PPP3CC), CABIN1, Calcineurin A beta (PPP3CB)
  Calcineurin = complex of Calcineurin A alpha (PPP3CA), Calcineurin A gamma (PPP3CC), Calcineurin A beta (PPP3CB)
Followed by: step 17, step 12

12.
Equation: Calcineurin -> Calcineurin {active}
Compartment: nucleus
Enzyme or catalyst: CaM/Ca ++
Where:
  Calcineurin {active} = complex of Calcineurin A alpha (PPP3CA), Calcineurin A gamma (PPP3CC), Calcineurin A beta (PPP3CB)
Followed by: step 13

13.
Equation: NFATc -> NFATc {active}
Compartment: nucleus
Enzyme or catalyst: Calcineurin {active}
Where:
  NFATc = any of NFATC1
  NFATc {active} = any of NFATC1
Followed by: step 15

14. Complex assembly
Equation: HDAC/HDAC2/MEF2D/CABIN1 -> HDAC2 + HDAC (HDAC1) + MEF2 polypeptide D (MEF2D) + CABIN1
Compartment: nucleus
Enzyme or catalyst: CaM/Ca ++
Where:
  HDAC/HDAC2/MEF2D/CABIN1 = complex of HDAC (HDAC1), CABIN1, HDAC2, MEF2 polypeptide D (MEF2D)
Followed by: step 17, step 15

15. Gene expression
Product: Nur77 (NR4A1)
Activators (+): NFATc {active} [nucleus] | p300 (EP300) [nucleus] | MEF2 polypeptide D (MEF2D) [nucleus]
Followed by: apoptosis

16.
Equation: PKC -> PKC {active}
Enzyme or catalyst: calcium [cytoplasm] | DAG
Where:
  PKC = any of PKC-alpha (PRKCA), PKC-beta (PRKCB)
  PKC {active} = any of PKC-alpha (PRKCA), PKC-beta (PRKCB)
Followed by: step 17, degradation

17.
Equation: CABIN1 -> CABIN1 {inactive}
Compartment: nucleus
Enzyme or catalyst: PKC {active}

18.
Equation: Calpain2 -> Calpain2 {active}
Enzyme or catalyst: calcium [cytoplasm]
Where:
  Calpain2 = complex of calpain small subunit 1 (CAPNS1), calpain 2 (m/II) large subunit (CAPN2)
  Calpain2 {active} = complex of calpain small subunit 1 (CAPNS1), calpain 2 (m/II) large subunit (CAPN2)
Followed by: degradation

19.
Equation: FYN -> FYN {active}
Enzyme or catalyst: CD45 (PTPRC)

Genes (30): CABIN1, CAMK2B, CAPN2, CAPNS1, CD247, CD3D, CD3E, CD3G, CD4, EP300, FYN, HDAC1, HDAC2, HLA-DRA, HLA-DRB1, LAT, LCK, MEF2D, NFATC1, NR4A1, PLCG1, PPP3CA, PPP3CB, PPP3CC, PRKCA, PRKCB, PTPRC, TRA, TRB, ZAP70